MNXR97952: Estradiol glucuronide transport via bicarbonate countertransport

Reaction: hydrogencarbonate (MNXM1094693) [side 1] + 17beta-estradiol 3-O-(beta-D-glucuronate) (MNXM1363992) [side 2] = hydrogencarbonate (MNXM1094693) [side 2] + 17beta-estradiol 3-O-(beta-D-glucuronate) (MNXM1363992) [side 1]
Mass and charge balanced. Transport between compartments.

The same reaction in each source database:
- BiGG ESTRADIOLGLCt (Estradiol glucuronide transport via bicarbonate countertransport): Bicarbonate [extracellular] + 17beta-estradiol 3-glucosiduronic acid [cytosol] = Bicarbonate [cytosol] + 17beta-estradiol 3-glucosiduronic acid [extracellular]
- VMH ESTRADIOLGLCt: Bicarbonate [cytosol] + 17beta-estradiol 3-glucosiduronic acid [extracellular] => Bicarbonate [extracellular] + 17beta-estradiol 3-glucosiduronic acid [cytosol]
